A KEGG ortholog group

Functional classification:
KEGG Orthology (KO) > Brite Hierarchies > Protein families: signaling and cellular processes > Transporters
Transporters > Other transporters > Aquaporins and small neutral solute transporters > Aquaglyceroporins or glycerol-uptake facilitators

This ortholog is propanediol uptake facilitator.
KEGG ortholog K27261
Symbol: pduF

Cross-references:
COG: COG0580
TC: 1.A.8.1

References:
Chen P et al. The control region of the pdu/cob regulon in Salmonella typhimurium. J Bacteriol 176:5474-82 (1994) PMID:8071226
Bobik TA et al. The propanediol utilization (pdu) operon of Salmonella enterica serovar Typhimurium LT2 includes genes necessary for formation of polyhedral organelles involved in coenzyme B(12)-dependent 1, 2-propanediol degradation. J Bacteriol 181:5967-75 (1999) doi:10.1128/JB.181.19.5967-5975.1999
